A biochemical reaction

Equation:
D-Fuconate <=> 2-Dehydro-3-deoxy-D-fuconate + H2O

Compounds:
- H2O (C00001, H2O)
- D-Fuconate (C01680, C6H12O6)
- 2-Dehydro-3-deoxy-D-fuconate (C06159, C6H10O5)

Substrate-product pairs:
- D-Fuconate / 2-Dehydro-3-deoxy-D-fuconate (RC00543)

This reaction is D-fuconate hydro-lyase.
KEGG reaction R03671

Enzymes:
- D-fuconate dehydratase (EC 4.2.1.67)

Cross-references:
- RHEA: 12952
